diphthine methyl ester synthase
EC 2.1.1.314
Class: Transferases > Transferring one-carbon groups > Methyltransferases
Systematic name: S-adenosyl-L-methionine:2-[(3S)-3-carboxy-3-aminopropyl]-L-histidine-[translation elongation factor 2] methyltransferase (diphthine methyl ester-[translation elongation factor 2]-forming)
Also called: S-adenosyl-L-methionine:elongation factor 2 methyltransferase (ambiguous); diphthine methyltransferase (ambiguous); Dph5 (ambiguous)

Reaction
- 4 S-adenosyl-L-methionine + 2-[(3S)-3-carboxy-3-aminopropyl]-L-histidine-[translation elongation factor 2] = 4 S-adenosyl-L-homocysteine + diphthine methyl ester-[translation elongation factor 2]

Reactions in KEGG
- 4 S-Adenosyl-L-methionine + Peptide 2-(3-carboxy-3-aminopropyl)-L-histidine <=> 4 S-Adenosyl-L-homocysteine + Peptide diphthine methyl ester (R11165)

Substrates
- S-adenosyl-L-methionine; 2-[(3S)-3-carboxy-3-aminopropyl]-L-histidine-[translation elongation factor 2]

Products
- S-adenosyl-L-homocysteine; diphthine methyl ester-[translation elongation factor 2]

Comment
- This eukaryotic enzyme is part of the biosynthetic pathway of diphthamide. Different from the archaeal enzyme, which performs only 3 methylations, producing diphthine (cf. EC 2.1.1.98). The relevant histidine of elongation factor 2 is His715 in mammals and His699 in yeast. The order of the 4 methylations is not known.

Orthologs
- diphthine methyl ester synthase (DPH5, K00586): human DPH5; budding yeast DPH5; Arabidopsis AT4G31790

History
- EC 2.1.1.314 created 2015

References
- Chen JY and Bodley JW. Biosynthesis of diphthamide in Saccharomyces cerevisiae. Partial purification and characterization of a specific S-adenosylmethionine:elongation factor 2 methyltransferase. J Biol Chem 263:11692-6 (1988) PMID:3042777
- Moehring JM and Moehring TJ. The post-translational trimethylation of diphthamide studied in vitro. J Biol Chem 263:3840-4 (1988) PMID:3346227
- Lin Z et al. Dph7 catalyzes a previously unknown demethylation step in diphthamide biosynthesis. J Am Chem Soc 136:6179-82 (2014) PMID:24739148
